A KEGG ortholog group

[Functional classification]
* KEGG Orthology (KO) > Brite Hierarchies > Protein families: genetic information processing > Transcription machinery
* Transcription machinery > Eukaryotic type > RNA polymerase II system > Mediator complex > CDK-module

The ortholog described above: cyclin-C
KEGG ortholog K15161
Symbol: CCNC, SSN8

[Genes in model organisms]
* Homo sapiens (human): CCNC
* Mus musculus (house mouse): Ccnc
* Drosophila melanogaster (fruit fly): CycC
* Caenorhabditis elegans (nematode): cic-1
* Saccharomyces cerevisiae (budding yeast): SSN8
* Arabidopsis thaliana (thale cress): AT5G48630, AT5G48640
* Rattus norvegicus (rat): Ccnc
* Danio rerio (zebrafish): ccnc
* Schizosaccharomyces pombe (fission yeast): srb11
* Oryza sativa japonica (Japanese rice): cycC1

[References]
* Larschan E and Winston F. The Saccharomyces cerevisiae Srb8-Srb11 complex functions with the SAGA complex during Gal4-activated transcription. Mol Cell Biol 25:114-23 (2005) doi:10.1128/MCB.25.1.114-123.2005
